Organism: Homo sapiens

Complexes listed under this subunit:
1. HT_SC_Cluster305: ABCC9, ABCC8, TKFC, [this subunit] [Compleat]

Subunit: ABCC10